Source: MetaCyc pathway diagram

Processes:
1. H+ + 1,5-anhydro-D-fructose + NAD(P)H => NAD(P)+ + 1,5-anhydro-D-mannitol
   catalysed by: Afr
2. a reduced [NADPH-hemoprotein reductase] + O2 + 1,5-anhydro-D-mannitol => H2O + D-mannopyranose + an oxidized [NADPH-hemoprotein reductase]
3. D-mannopyranose + ATP => ADP + H+ + D-mannopyranose 6-phosphate
   catalysed by: mannokinase; hexokinase (inhibited by β-D-glucose 6-phosphate, ADP); hexokinase [chloroplast stroma]; mannokinase (needs or is activated by Mg2+) (inhibited by D-mannosamine)
4. D-mannopyranose 6-phosphate <=> F6P
   catalysed by: GDP-D-mannose pyrophosphorylase / phosphomannose isomerase; phosphomannose isomerase; PMI [cytoplasm] (inhibited by D-mannonate 6-phosphate [cytoplasm], 2-deoxy-6-phospho-D-gluconate [cytoplasm], D-mannitol 1-phosphate [cytoplasm], D-erythrose 4-phosphate [cytoplasm]); ManA (needs or is activated by Zn2+) (inhibited by 5-phospho-D-arabinonohydroxamate); AlgA (needs or is activated by Mn2+, Co2+, Mg2+, Ni2+) (inhibited by L-dithiothreitol)
5. F6P <=> D-glucopyranose 6-phosphate
   catalysed by: PgiA (inhibited by α-D-mannopyranose 6-phosphate, β-D-fructofuranose 1-phosphate, β-D-fructose 1,6-bisphosphate); plastidic phosphoglucose isomerase [plastid]; PHI [amyloplast] (inhibited by D-ribose 5-phosphate [amyloplast], Ni2+ [amyloplast], Zn2+ [amyloplast], Sr2+ [amyloplast], Hg2+ [amyloplast], Cd2+ [amyloplast], D-ribulose 5-phosphate [amyloplast], D-gluconate 6-phosphate [amyloplast]); Pgi; cytosolic glucose-6-phosphate isomerase [cytoplasm]; glucose-6-phosphate isomerase; Pgi (inhibited by phosphoenolpyruvate, D-gluconate 6-phosphate); SA-36; FruI; Pgi (inhibited by D-gluconate 6-phosphate)

The pathway described above is: 1,5-anhydrofructose degradation

Identifier: PWY-6992
